BetI regulon
Shewanella frigidimarina NCIMB 400, RegPrecise 3

Biological process: Osmotic stress response
Effector: Betaine
Regulator family: TetR
Regulator locus tag: Sfri_1948
Regulog: BetI - Shewanellaceae
Regulator type: Transcription factor
Regulation mode: repressor
Size: 5 genes in 1 operons
Method: comparative genomics reconstruction; positions are relative to the first gene's start codon

Regulated operons:
Operon betI-betB-betA-betT-Sbal_1327
  Site: TTAATTGAGCGTTCAATTAA at -51 (score 7.2)
  betI (Sfri_1948): glycine betaine biosynthesis transcriptional regulator, TetR family
  betB (Sfri_1947): Betaine aldehyde dehydrogenase (EC 1.2.1.8)
  betA (Sfri_1946): Choline dehydrogenase (EC 1.1.99.1)
  betT (Sfri_1945): Predicted choline transporter BetT, BCCT family
  Sbal_1327 (Sfri_1944): Conserved hypothetical protein 2001
